# SMb20537 - Rhizobiales

Organism: Rhizobiales
Source: RegPrecise 3
Regulator type: Transcription factor
Genomes: Rhizobium sp. NGR234 (5 genes); Agrobacterium tumefaciens str. C58 (Cereon) (5 genes); Rhizobium leguminosarum bv. viciae 3841 (4 genes); Sinorhizobium meliloti 1021 (5 genes); Rhizobium etli CFN 42 (4 genes)
Most common sites: ACAATGCAAATTTGCAAGTG, CACTTGCAAATTTGCATTGT, ACTAAGAAAATTTGCAAGAA, TTCTTGCAAATTTTCTTAGT, ATAATGCAAATTTGCAAGAA, TTCTTGCAAATTTGCATTAT

Regulated gene orthologs, most conserved first:
- SMb20538 (Sugar ABC transporter, substrate-binding protein): 5 of 5 genomes (NGR_c15130, Atu3106, RL0082, SMb20538, RHE_CH00073)
- SMb20537 (Transcriptional regulator, LacI family): 5 of 5 genomes (NGR_c15120, Atu3107, RL0083, SMb20537, RHE_CH00074)
- COG4289 (Uncharacterized protein conserved in bacteria): 5 of 5 genomes (NGR_c15110, Atu3108, RL0084, SMb20536, RHE_CH00075)
- COG0111 (Phosphoglycerate dehydrogenase and related dehydrogenases): 5 of 5 genomes (NGR_c15100, Atu3109, RL0085, SMb20535, RHE_CH00076)
- COG1082 (Sugar phosphate isomerases/epimerases): 3 of 5 genomes (NGR_c15090, Atu3110, SMb20534)

Biological process: Sugar utilization
Regulator family: LacI
